Colorectal Cancer Molecular Biology Moves Into Clinical Practice
Colorectal Cancer Molecular Biology Moves Into Clinical Practice. Colin C. Pritchard, et al. Gut. ;60(1):116-129. PMC3006043, Figure 3

EGFR forms a homodimer after ligand activation, which results in phosphorylation/activation of the intra-cellular kinase domain and a cascade of downstream signaling including activation of the Ras/Raf/MAPK and phosphoinositol-3-kinase (PI3K) pathways that are associated with cell growth, differentiation, survival, and invasion. Monoclonal antibodies used to treat patients with metastatic colorectal cancer including cetuximab and panitumumab bind to the extracellular portion of EGFR and inhibit signaling in some patients. Activating mutations in KRAS occur in ~40% of colorectal cancers and are thought to confer resistance to these drugs by bypassing the need for upstream EGFR signals. Activating mutations in BRAF – the direct downstream effector of KRAS – occur in ~10% of colorectal cancers and also probably confer resistance to anti-EGFR monoclonal antibodies. Emerging evidence supports an additional role of oncogenic aberrations in the PI3K pathway in cetuximab and panitumumab resistance.

Text mining of the figure suggests these Homo sapiens genes: EGFR, GRB2, PIK3CA, KRAS, PTEN, BRAF
